A Revised Pathway Proposed for Staphylococcus aureus Wall Teichoic Acid Biosynthesis Based on In Vitro Reconstitution of the Intracellular Steps
A Revised Pathway Proposed for Staphylococcus aureus Wall Teichoic Acid Biosynthesis Based on In Vitro Reconstitution of the Intracellular Steps. Stephanie Brown, et al. Chem Biol. ;15(1):12-21. PMC2266831, F2

A) The proposed polyribitol-phosphate WTA biosynthetic pathway. The S. aureus NCTC8325 gene encoding each putative protein is shown by its locus tag number in the block arrow next to the enzyme name. B) The revised polyribitol-phosphate WTA pathway in S. aureus based on in vitro reconstitution. R=undecaprenyl (1a-5a) for the natural lipid carrier or farnesyl (1b-5b) for the alternative lipid used in the in vitro experiments. Differences between the proposed and reconstituted pathways are highlighted by larger bold text.
